Regulated entity: TYK2
Type: protein
Organism: Homo sapiens
Identifier: P29597
Protein name: Non-receptor tyrosine-protein kinase TYK2

Curated causal relations that act on it:
- IFNB1 (Interferon beta) up-regulates TYK2 (indirect).
  Evidence (PMID 10918594; Homo sapiens): Early events in type i ifn signaling are tyrosine phosphorylation of the type i ifn receptor subunits (ifnar1 and ifnar2), and the activation of the receptor-associated tyk-2 and jak-1 janus kinases.
- IL15RA (Interleukin-15 receptor subunit alpha) up-regulates TYK2.
  Evidence (PMID 30029643; Homo sapiens): Since Jak-STAT pathway primarily activated in IL-15-me- diated cell proliferation, we tested whether it is also participates in IL-15-mediated proliferation of FAPs. Interestingly, we found the expression of phospho-Jak3 and phospho-Tyk2, as well as their downstream, phospho- STAT3 and phospho-STAT5, was significantly upregulated
- IFNAR (complex: IFNAR1, IFNAR2) up-regulates the activity of TYK2 by binding.
  Evidence (PMID 15120645; Homo sapiens): Despite signaling through distinct receptor complexes, type I IFNs and IFN-lambda activate similar signaling events and biological activities, consistent with their common ability to mediate an antiviral state in cells (Fig. 6). In both cases, receptor engagement leads via the activation of the Jak kinases Jak1 and Tyk2 to the activation of the IFN-stimulated gene factor 3 (ISGF3) transcription complex, composed of latent transcriptional factors of the Signal Transducers and Activators of Transcription (STAT) family, Stat1 and Stat2, and of the interferon regulatory factor (IRF) IRF9 (ISGF3g or p48).
- IFNLR1 (Interferon lambda receptor 1) up-regulates TYK2 by binding.
  Evidence (PMID 15120645; Homo sapiens): Despite signaling through distinct receptor complexes, type i ifns and ifn-_s activate similar signaling events and biological activities, consistent with their common ability to mediate an antiviral state in cells (fig. 6). In both cases, receptor engagement leads via the activation of the jak kinases jak1 and tyk2
- IL10RB (Interleukin-10 receptor subunit beta) up-regulates TYK2 by binding.
  Evidence (PMID 10347215; Homo sapiens, macrophage, B-lymphocyte): Specifically, il-10 effects the activation of jak1 (associated with the il-10 receptor ? Chain) and tyk2 (associated with the il-10 receptor ? Chain) and induces the activation of stat1, stat3, and, in some cells, stat5.
- IL13RA1 (Interleukin-13 receptor subunit alpha-1) up-regulates TYK2 by binding.
  Evidence (PMID 12704343; Homo sapiens, T-lymphocyte, macrophage, monocyte, muscle, lung, smooth muscle): IL-4R, ?c, and IL-13R1 All contain proline-rich box-1 regions that bind jak1, jak3, and tyk2, respectivelyil-4 uses the type ii receptor, and IL-13R1 Binds tyk2. Il-13 results in activation of jak1 and tyk2 in hematopoietic and nonhematopoietic cells.
- IL22RA1 (Interleukin-22 receptor subunit alpha-1) up-regulates TYK2 by binding.
  Evidence (PMID 12087100; Homo sapiens): Il-22 activates jak1 and tyk2
- IL23R (Interleukin-23 receptor) up-regulates TYK2 by binding.
  Evidence (PMID 12023369; Homo sapiens, T-lymphocyte): Il-23 activates the same jak-stat signaling molecules as il-12: jak2, tyk2, and stat1, -3, -4, and -5, but stat4 activation is substantially weaker and different dna-binding stat complexes form in response to il-23 compared with il-12.
- JAK1 (Tyrosine-protein kinase JAK1) up-regulates TYK2 by phosphorylation at Tyr1054 (AVPEGHEyYRVREDG), Tyr1055 (VPEGHEYyRVREDGD).
  Evidence (PMID 30029643; Homo sapiens, keratinocyte): Since Jak-STAT pathway primarily activated in IL-15-me- diated cell proliferation, we tested whether it is also participates in IL-15-mediated proliferation of FAPs. Interestingly, we found the expression of phospho-Jak3 and phospho-Tyk2, as well as their downstream, phospho- STAT3 and phospho-STAT5, was significantly upregulated
  Evidence (PMID 8702790; Homo sapiens): These results indicate that tyk2 is activated by phosphorylation on tyr-1054 and/or tyr-1055 and that this phosphorylation requires another kinase, most likely jak1.
- TYK2 (Non-receptor tyrosine-protein kinase TYK2) up-regulates the activity of TYK2 by phosphorylation at Tyr1054 (AVPEGHEyYRVREDG), Tyr1055 (VPEGHEYyRVREDGD).
  Evidence (PMID 8702790; Homo sapiens, fibroblast): These results indicate that tyk2 is activated by phosphorylation on tyr-1054 and/or tyr-1055The K930R mutant, bearing a mutation in the ATP binding site, is catalytically inactive (Fig. 3B, lanes 5 and 6). This protein is not basally phosphorylated, while the wt and the Y1054F/Y1055F proteins are (Fig. 3A), suggesting that autophosphorylation is responsible for the basal level of phosphorylation.
- PTPN6 (Tyrosine-protein phosphatase non-receptor type 6) down-regulates TYK2 (indirect).
  Evidence (PMID 14624462; Homo sapiens, breast cancer cell, leukemia cell, lymphoma cell, JURKAT cell, RAMOS cell): We find, for the first time, that shp-1 down-regulates the level of tyk2 kinase in h9 cells and of jak1 kinase in htb26 cells, by accelerating their degradation
- PTPN1 (Tyrosine-protein phosphatase non-receptor type 1) down-regulates the activity of TYK2 by dephosphorylation.
  Evidence (PMID 15780598; Homo sapiens): Upon ligand binding, IL-2R , IL-6R or LeptinR , IFN-_R , IFN-_R and PRLR or growth hormone (GH) receptor associated JAKs become activated. These JAKs mediate phosphorylation of specific tyrosine residues and recruit STATs. Activated STATs are released from the receptor and translocate to the nucleus. PTP1B dephosphorylates JAK2, TYK2 and STAT5 . The 45-kDa form of TC-PTP was shown to dephosphorylate JAK1 and JAK3 as well as STAT1, STAT3 and STAT5.
- PTPRC (Receptor-type tyrosine-protein phosphatase C) down-regulates the activity of TYK2 by dephosphorylation at Tyr1055 (VPEGHEYyRVREDGD), Tyr1054 (AVPEGHEyYRVREDG).
  Evidence (PMID 11201744; Mus musculus): CD45 is a JAK phosphatase and negatively regulates cytokine receptor signalling these results show that CD45 dephosphorylates functionally important tyrosine residues. It should be noted that, as with our phosphatase assays in vitro, Tyr 1022 and Tyr 1023 of JAK1, Tyr 1007 and Tyr 1008 of JAK2, and Tyr 1054 and Tyr 1055 of Tyk2 are indeed hyperphosphorylated in cd45-deficient cells